EC 2.5.1.91: all-trans-decaprenyl-diphosphate synthase

Other names: decaprenyl-diphosphate synthase; decaprenyl pyrophosphate synthetase; polyprenylpyrophosphate synthetase; terpenoidallyltransferase; terpenyl pyrophosphate synthetase; trans-prenyltransferase
Class: Transferases (EC 2.-.-.-) > Transferring alkyl or aryl groups, other than methyl groups (EC 2.5.-.-) > Transferring alkyl or aryl groups, other than methyl groups (EC 2.5.1.-)
Reaction catalysed:
- 7 isopentenyl diphosphate + (2E,6E)-farnesyl diphosphate = all-trans-decaprenyl diphosphate + 7 diphosphate
Rhea reactions: 7 isopentenyl diphosphate + (2E,6E)-farnesyl diphosphate = all-trans-decaprenyl diphosphate + 7 diphosphate (RHEA:27802)
Comments:
- This enzyme catalyzes the condensation reactions resulting in the formation of all-trans-decaprenyl diphosphate, the isoprenoid side chain of ubiquinone-10 and menaquinone-10.
- The enzyme adds seven isopentenyl diphosphate molecules sequentially to farnesyl diphosphate with trans stereochemistry.
Cofactors recorded on its proteins: Mg(2+) (4)
Pathways recorded on its proteins:
- Cofactor biosynthesis; ubiquinone biosynthesis (8)

Swiss-Prot proteins (8 in 5 organisms):
- Dictyostelium discoideum (Social amoeba): coq1 (Q54VJ9)
- Homo sapiens (Human): PDSS2 (Q86YH6), PDSS1 (Q5T2R2)
- Mus musculus (Mouse): Pdss2 (Q33DR3), Pdss1 (Q33DR2)
- Rattus norvegicus (Rat): Pdss2 (Q5U2R1)
- Schizosaccharomyces pombe (strain 972 / ATCC 24843) (Fission yeast): dlp1 (O13851), dps1 (O43091)
